Reaction: H2O + Arachidonyl-CoA <-> Coenzyme A + Arachidonate (SABIO-RK)

Homo sapiens: palmitoyl-CoA hydrolase (EC 3.1.2.2), THEM4 (Q5T1C6). Source: The Akt C-terminal modulator protein is an acyl-CoA thioesterase of the Hotdog-Fold family (PMID 19453107).
  - Arachidonyl-CoA + H2O => Coenzyme A + Arachidonate
  values for mutant delta39 C-terminal His6-tag, pH 7.5, 25.0 °C: Km(Arachidonyl-CoA) 8.6e-06 M, kcat(Arachidonyl-CoA) 1 s^-1, kcat/Km(Arachidonyl-CoA) 1.1e+05 M^-1 s^-1
Homo sapiens: palmitoyl-CoA hydrolase (EC 3.1.2.2), THEM5 (Q8N1Q8). Source: Acyl coenzyme A thioesterase Them5/Acot15 is involved in cardiolipin remodeling and fatty liver development (PMID 22586271).
  - Arachidonyl-CoA + H2O => Coenzyme A + Arachidonate; tissue liver; rate law Michaelis-Menten; recombinant; pH 7.5, 37 °C; kcat/Km(Arachidonyl-CoA) 7.3e+04 M^-1 s^-1, kcat 1.4 s^-1, Km(Arachidonyl-CoA) 1.9e-05 M, concentration(Arachidonyl-CoA) 1e-06 to 0.0002 M
Homo sapiens: acyl-CoA hydrolase (EC 3.1.2.20), ACOT13 (Q9NPJ3). Source: The mechanisms of human hotdog-fold thioesterase 2 (hTHEM2) substrate recognition and catalysis illuminated by a structure and function based analysis (PMID 19170545).
  - Arachidonyl-CoA + H2O => Coenzyme A + Arachidonate; rate law Michaelis-Menten; recombinant; pH 7.5, 25 °C; kcat 0.022 ± 0.001 s^-1, kcat/Km(Arachidonyl-CoA) 1100 M^-1 s^-1, Km(Arachidonyl-CoA) 2e-05 ± 2e-06 M
Mus musculus: palmitoyl-CoA hydrolase (EC 3.1.2.2), Acot5 (Q6Q2Z6). Source: Molecular cloning and characterization of two mouse peroxisome proliferator-activated receptor alpha (PPARalpha)-regulated peroxisomal acyl-CoA thioesterases (PMID 15007068).
  - Arachidonyl-CoA + H2O => Arachidonate + Coenzyme A; tissue liver; recombinant; pH 7.4; Km(Arachidonyl-CoA) 1.6e-06 M, Vmax 3.833e-06 mol s^-1 g^-1, concentration(Arachidonyl-CoA) 0 to 2.5e-05 M
Mus musculus: palmitoyl-CoA hydrolase (EC 3.1.2.2), Acot3 (Q9QYR7). Source: Molecular cloning and characterization of two mouse peroxisome proliferator-activated receptor alpha (PPARalpha)-regulated peroxisomal acyl-CoA thioesterases (PMID 15007068).
  - H2O + Arachidonyl-CoA => Coenzyme A + Arachidonate; tissue liver; recombinant; pH 7.4; Vmax 1.167e-05 mol s^-1 g^-1, Km(Arachidonyl-CoA) 7.2e-06 M, concentration(Arachidonyl-CoA) 0 to 2.5e-05 M
Penicillium brevicompactum: Carboxylic ester hydrolases (EC 3.1.1), mpaH' (A0A0B5LB55). Source: Compartmentalized biosynthesis of mycophenolic acid (PMID 31209052).
  - Arachidonyl-CoA + H2O => Coenzyme A + Arachidonate